# YetL regulon

Organism: Bacillus subtilis subsp. subtilis str. 168
Source: RegPrecise 3
Regulator type: Transcription factor
Regulation mode: repressor
Size: 2 genes in 2 operons
Method: comparative genomics reconstruction; positions are relative to the first gene's start codon

Regulated operons:
Operon yetL
  Site: TAGTTAGGCGCCTAACTA at -130 (score 5.8)
  yetL (BSU07220): Transcriptional regulator of flavonoidsresponse, MarR family
Operon yetM
  Site: TAGTTAGGCGCCTAACTA at -50 (score 5.8)
  yetM (BSU07230): Putative FAD-dependent monooxygenase

Biological process: Flavonoids response
Effector: Flavonoids
Regulator family: MarR
Regulator locus tag: BSU07220
Regulog: YetL - Bacillales
